Target: BCAP31
Organism: Homo sapiens
Identifier: P51572
Protein name: B-cell receptor-associated protein 31

Regulation collected from pathway and interaction resources:
1. CASP8 (Caspase-8) acts on BCAP31 [HINT, HPRD, HPRD-phos, SPIKE; PMID 15254227, 21183955, 9334338, 12668660, 17145710]
2. Cleavage at Asp164 by CASP8 [HPRD; PMID 12668660]
3. Cleavage at Asp238 by CASP8 [HPRD; PMID 12668660]
4. Binding partners, no direction known: APP [HINT, HPRD, Lit-BM-17; PMID 12529377]; BCAP29 [HINT, HPRD, IntAct, Lit-BM-17; PMID 19342655, 33961781, 35271311, 12886015, 30021884]; BCAP31 [HINT, HPRD, Lit-BM-17; PMID 19342655, 23967155, 11851433, 12886015, 10958671]; CANX [BioGRID, HPRD; PMID 11851433]; FIS1 [HINT, IntAct; PMID 21183955]; HACD2 [HPRD, Lit-BM-17, SPIKE; PMID 15024066, 17145710]; HLA-A [BioGRID, HPRD, Lit-BM-17; PMID 17056546, 11163199, 19342655]; SEC61B [IntAct, Lit-BM-17; PMID 18555783]; TRAM1 [IntAct, Lit-BM-17; PMID 18555783]

Intercellular roles and location: intracellular, transmembrane